Enzyme: EEF2K
Species: Rattus norvegicus
Database: iPTMnet
Note: the organism is that of the substrates

Substrates (phosphorylation sites) (1):
- Eef2 (eukaryotic translation elongation factor 2): T57 (UniProt); PMID 22673903
